A lipid-related gene of Danio rerio (LIPID MAPS Proteome Database).

Function: Transcriptional activator required for lipid homeostasis. May regulate transcription of the LDL receptor gene as well as the cholesterol and fatty acid synthesis pathways. Binds the sterol regulatory element 1 (SRE-1) (5'-ATCACCCCAC-3') found in the flanking region of the LDRL and HMG-CoA synthase genes (By similarity).
Ptm: At low cholesterol the scap/srebp complex is recruited into COPII vesicles for export from the ER. In the Golgi complex SREBPs are cleaved sequentially by site-1 and site-2 protease. The first cleavage by site-1 protease occurs within the luminal loop, the second cleavage by site-2 protease occurs within the first transmembrane domain and releases the transcription factor from the Golgi membrane (By similarity).
Similarity: Belongs to the SREBP family.
Similarity: Contains 1 bHLH (basic helix-loop-helix) domain.
Subcellular Location: Endoplasmic reticulum membrane ; Multi-pass membrane protein . Golgi apparatus membrane ; Multi-pass membrane protein . Cytoplasmic vesicle, COPII-coated vesicle membrane ; Multi-pass membrane protein . Note=Moves from the endoplasmic reticulum to the Golgi in the absence of sterols.
Subcellular Location: Processed sterol regulatory element-binding protein 2: Nucleus {ECO:0000250 UniProtKB:Q12772, ECO:0000255 PROSITE-ProRule:PRU00981}.
Subunit: Forms a tight complex with scap in the ER membrane.
GO function: DNA binding (IEA)
GO process: cholesterol metabolic process (IEA); regulation of transcription, DNA-templated (IEA); transcription, DNA-templated (IEA)
GO component: cytoplasmic vesicle (IEA); endoplasmic reticulum (IEA); Golgi apparatus (IEA); integral component of membrane (IEA); nucleus (IEA)
Domains: Myc-type, basic helix-loop-helix (bHLH) domain

This is srebf2, sterol regulatory element binding transcription factor 2 (Danio rerio).